MNXR195384: (R)-Acetoin racemase

Reaction: ACTN = (R)-acetoin
Mass and charge balanced.
EC numbers: 5.1.2.4 (acetoin racemase)

The same reaction in each source database:
- ModelSEED rxn39374 ((R)-Acetoin racemase): (R)-Acetoin = ACTN
